Caption: Mitogen-activated protein kinase (MAPK) signaling pathways. Simplified schematic depicting the activation of ERK1/2 (extracellular signal-regulated kinases), JNK (c-Jun NH2-terminal kinase), and p38 MAPK after growth factor–, cytokine-, and/or environmental stress–mediated phosphorylation of MAP3 kinases (MAP3K) followed by the phosphorylation and activation of MAP2 kinases (MAP2K). Growth factor–induced receptor tyrosine kinase (RTK) activation results in the subsequent activation of the Raf/MEK/ERK pathway. Growth factors can also mediate the activation of JNK through hematopoietic progenitor kinase (HPK), which phosphorylates MKK4 (mitogen-activated protein kinase kinase 4). Stress-dependent activation of ASK1 (apoptosis signal regulating kinase 1) also targets the MKK4/JNK pathway in addition to MKK3/p38 MAPK. TGFBR1 (transforming growth factor beta receptor 1)-induced activation of TAK1 (TGF-β-activated kinase 1) and ultraviolet radiation–induced RAC1 and/or CDC42 activation results in the activation of both JNK and p38 MAPK.
Paper: Novel signaling pathways in pulmonary arterial hypertension (2015 Grover Conference Series). Keytam S. Awad, et al. Pulm Circ. 2016 Sep;6(3):285-294. PMC5019081, F2
Pathway figure: Mitogen-activated protein kinase (MAPK) signaling pathways
